A biosynthetic gene cluster
Organism: Cladonia uncialis subsp. uncialis (NCBI taxon 180999)
Biosynthetic class: PKS
Locus: MG777496.1, positions 7141-29885
Annotation: completeness unknown, quality questionable.

Genes, in cluster order
- AUW31182.1 (574 aa, - strand): putative monooxygenase. predicted role: biosynthetic, additional
- AUW31183.1 (946 aa, - strand): PKS-like protein. predicted role: biosynthetic, additional; domain order PKS_DH - PKS_KR
- AUW31184.1 (2152 aa, + strand): putative type I PKS. predicted role: biosynthetic; domain order SAT - PKS_KS(Iterative-KS) - PKS_AT - PT - ACP - ACP - Thioesterase
- AUW31185.1 (350 aa, - strand): putative C6 transcription factor
- AUW31186.1 (540 aa, + strand): putative non-heme halogenase. predicted role: biosynthetic, additional; domains Trp_halogenase
- AUW31187.1 (382 aa, - strand): putative O-methyltransferase. predicted role: biosynthetic, additional

References: PMID 27264554, doi:10.1016/j.bfopcu.2017.03.001

This cluster makes 6-hydroxymellein (MIBiG BGC0001489).

Compounds
- 6-hydroxymellein: C10H10O4, 194.0579 Da; SMILES C[C@@H]1CC2=CC(=CC(=C2C(=O)O1)O)O; bioactivity: antifungal, cytotoxic at 8.3 µg/mL; database ids pubchem:172675